Regulator: RAD50
Type: protein
Organism: Homo sapiens
Identifier: Q92878
Protein name: DNA repair protein RAD50

Targets:
1. RAD50 up-regulates ATM by binding. PMID 21763684, PMID 18854157
2. RAD50 up-regulates BRCA1 by binding. PMID 10426999
3. RAD50 up-regulates MRE11 by binding. PMID 17713585
4. RAD50 up-regulates the activity of RINT1 by binding. PMID 16600870
5. RAD50 is a component of MRE11/RAD50/NBS1 (complex). PMID 17713585